Curated chemical-gene interactions, Comparative Toxicogenomics Database
Organism: Rattus norvegicus

The compound results in decreased expression of mRNA:
- Acot1, Acot2, Cyp4a1, Ppara (PMID 26168851)

Interactions in context:
- the compound inhibits the reaction [pitavastatin results in increased expression of ABCA1 mRNA] (PMID 21554872)
- perfluorododecanoic acid inhibits the reaction [the compound results in decreased expression of ACOT1 mRNA] (PMID 26168851)
- perfluorododecanoic acid inhibits the reaction [the compound results in decreased expression of ACOT2 mRNA] (PMID 26168851)
- the compound inhibits the reaction [SIRT6 protein inhibits the reaction [Doxorubicin results in increased expression of CDKN1A mRNA]] (PMID 38395252)
- the compound inhibits the reaction [SIRT6 protein inhibits the reaction [Doxorubicin results in increased expression of CDKN2A mRNA]] (PMID 38395252)
- the compound inhibits the reaction [Resveratrol inhibits the reaction [Niacinamide results in increased expression of CYBA mRNA]] (PMID 23422569)
- perfluorododecanoic acid inhibits the reaction [the compound results in decreased expression of CYP4A1 mRNA] (PMID 26168851)
- the compound inhibits the reaction [SIRT6 protein inhibits the reaction [Doxorubicin results in increased expression of IL1B mRNA]] (PMID 38395252)
- the compound inhibits the reaction [SIRT6 protein inhibits the reaction [Doxorubicin results in increased secretion of IL1B protein]] (PMID 38395252)
- the compound inhibits the reaction [SIRT6 protein inhibits the reaction [Doxorubicin results in increased expression of IL6 mRNA]] (PMID 38395252)
- the compound inhibits the reaction [SIRT6 protein inhibits the reaction [Doxorubicin results in increased secretion of IL6 protein]] (PMID 38395252)
- the compound inhibits the reaction [Resveratrol inhibits the reaction [Niacinamide results in increased expression of NOX4 mRNA]] (PMID 23422569)
- the compound inhibits the reaction [Dibutyl Phthalate results in increased activity of PPARA protein] (PMID 25291543)
- perfluorododecanoic acid inhibits the reaction [the compound results in decreased expression of PPARA mRNA] (PMID 26168851)
- the compound inhibits the reaction [SIRT6 protein inhibits the reaction [Doxorubicin results in increased expression of TNF mRNA]] (PMID 38395252)
- the compound inhibits the reaction [SIRT6 protein inhibits the reaction [Doxorubicin results in increased expression of TP53 mRNA]] (PMID 38395252)
- the compound inhibits the reaction [SIRT6 protein inhibits the reaction [Doxorubicin results in increased secretion of TNF protein]] (PMID 38395252)
- the compound inhibits the reaction [Dibutyl Phthalate results in increased phosphorylation of and results in increased expression of VIM protein] (PMID 25291543)

Effects on cell and tissue processes:
- the compound inhibits the reaction [palmidrol inhibits the reaction [Iodoacetic Acid results in increased behavioral response to pain]], in Leg (PMID 30945071)
- the compound inhibits the reaction [SIRT6 protein inhibits the reaction [Doxorubicin results in increased negative regulation of superoxide dismutase activity]], in Myocytes, Cardiac, Cell Line (PMID 38395252)
- the compound promotes the reaction [perfluorododecanoic acid results in increased positive regulation of reactive oxygen species biosynthetic process], in Hepatocytes, Cells, Cultured (PMID 26168851)
- the compound results in increased positive regulation of reactive oxygen species biosynthetic process, in Hepatocytes, Cells, Cultured (PMID 26168851)
- perfluorododecanoic acid promotes the reaction [the compound results in increased positive regulation of reactive oxygen species biosynthetic process], in Hepatocytes, Cells, Cultured (PMID 26168851)
- the compound inhibits the reaction [SIRT6 protein inhibits the reaction [[Doxorubicin affects reactive oxygen species metabolic process] which results in increased abundance of Reactive Oxygen Species]], in Myocytes, Cardiac, Cell Line (PMID 38395252)

Compound: GW 6471 (MeSH C449302)
